Pathway figure: Embryonic Programs in Cancer and Metastasis—Insights From the Mammary Gland
Paper: Embryonic Programs in Cancer and Metastasis—Insights From the Mammary Gland. May Yin Lee. Front Cell Dev Biol. 2022;10:938625. PMC9277484, F4
Candidate Homo sapiens genes, from OCR of the figure and alias matching: LEF1, PYGO2, HOXC6, PAX3, LRP4, TBX2, TBX3, NRG3, GATA3, GLI3, TNF, MSX1, MSX2, AR, LRP6, IRS2

Caption: Similarities of genes or signaling pathways critical in embryonic mammary gland development and processes in breast cancer. (A) Key stages in embryonic mammary gland development and genes and their associated pathways involved in the respective stages. For MR-specific developmental processes that are regulated by relevant genes and signaling pathways, please refer to main text. (B,C,D) Processes that are linked to tumorigenesis and metastasis and mediated by the same genes or signaling pathways important for embryonic mammary gland development. Genes in the same signaling pathway are coded in the same colour. Figure created with BioRender.
